Text mining of the figure suggests these Homo sapiens genes: TLR1, TLR2, TLR6, TLR4, TLR5, TLR10, LBP, MAL, MYD88, CD14, TLR3, IRF5, TLR7, TLR8, TRAF6, TRAF3, TLR9, TBK1, IRF3, IRF7, CD36

Caption: Schematic cartoon of TLR signaling pathways. TLR2/TLR1 and TLR2/TLR6 heterodimers and TLR4 and TLR5 homodimers are located on the cell surface, while TLR3, TLR7, TLR8 and TLR9 homodimers have an intracellular localization. Occasionally, in specific epithelial cell types and tissues, TLR4 can be expressed intracellularly or TLR3 and TLR9 on the cell surface. Ligand binding to the leucine-rich repeat (LRR) domain of TLR dimers brings the TIR domains of adjacent TLRs in proximity, allowing multiple signaling pathways via different adaptor molecules. TLR2/TLR1 and TLR3 potentially cooperate with CD14, TLR2/TLR6 with CD36 and TLR4 requires LBP, CD14 and MD-2. TLR1, TLR2, TLR4, TLR5, TLR6, TLR7, TLR8 and TLR9 activate the MyD88-dependent pathway, with cooperation of Mal for TLR2 and TLR4. Through MyD88, IRAKs and TRAF6, TLR2/TLR1 and TLR2/TLR6, TLR4, TLR5, TLR7, TLR8, and TLR9 signaling pathways lead to activation of NF-κB and MAPKs, with production of inflammatory cytokines and chemokines, type-II interferon, mucins, and defensins (solid thick arrows). TLR7, TLR8, and TLR9 also induce MyD88-dependent activation of TRAF6 and TRAF3 (dashed arrows). TLR3 and TLR4 activate a MyD88-independent pathway via TRIF and, in cooperation with TRAM for TLR4 (solid medium arrows), also leading to NF-κB and MAPKs activation and of inflammatory mediators, type-II interferon, mucins, and defensins.The MyD88-independent pathway also induces IRF3 and IRF7 activation, with production of type-I IFNs and IL-10 gene activation.
Paper: TLR-Dependent Human Mucosal Epithelial Cell Responses to Microbial Pathogens. Ryan McClure, et al. Front Immunol. 2014;5:386. PMC4129373, F1
Pathway figure: Schematic cartoon of TLR signaling pathways
